# FBXO22 (F-box protein 22)

Organism: Homo sapiens
Source: UbiBrowser, known E3 ligase substrates

E3 family: F-box

Substrates (14):
- BACH1 (BTB domain and CNC homolog 1): FBXO22 exerts oncogenetic functions via promoting the ubiquitination and degradation of its substrates, including KDM4A, KDM4B, methylated p53, p21, KLF4, LKB1, Snail, CD147, Bach1, PTEN, and HDM2; PMID 32793396
- BAG3 (BAG cochaperone 3): FBXO22 mediates BAG3 ubiquitination and degradation that requires ERK-dependent BAG3 phosphorylation at S377; PMID 34215846
- BSG (basigin (Ok blood group)): PMID 28117675
- CDKN1A (cyclin dependent kinase inhibitor 1A): CONCLUSIONS: This study uncovered a new mechanism by which FBXO22 functions as an oncogene in HCC pathogenesis and progression by mediating the ubiquitination and degradation of p21; PMID 30808376
- KDM4A (lysine demethylase 4A): PMID 24658274
- KDM4B (lysine demethylase 4B): FBXO22 exerts oncogenetic functions via promoting the ubiquitination and degradation of its substrates, including KDM4A, KDM4B, methylated p53, p21, KLF4, LKB1, Snail, CD147, Bach1, PTEN, and HDM2; PMID 32793396
- KLF4 (KLF transcription factor 4): We demonstrate that F-box only protein 22 (FBXO22) interacts with and thereby destabilizes KLF4 via polyubiquitination; PMID 26087183
- MDM2 (MDM2 proto-oncogene): The results of protein decay rate analysis, ubiquitination, siRNA-mediated silencing, and coimmunoprecipitation experiments support a hypothesis that FBXO22 targets cellular HDM2 for ubiquitin-dependent degradation; PMID 31138683
- PHLPP1 (PH domain and leucine rich repeat protein phosphatase 1): In conclusion, findings from our work proved that FBXO22 degraded PHLPP1 by ubiquitination to ameliorate rotenone induced neurotoxicity, which attributed to activate AKT pathway; PMID 34182063
- PTEN (phosphatase and tensin homolog): FBXO22 exerts oncogenetic functions via promoting the ubiquitination and degradation of its substrates, including KDM4A, KDM4B, methylated p53, p21, KLF4, LKB1, Snail, CD147, Bach1, PTEN, and HDM2; PMID 32793396
- SNAI1 (snail family transcriptional repressor 1): FBXO22 exerts oncogenetic functions via promoting the ubiquitination and degradation of its substrates, including KDM4A, KDM4B, methylated p53, p21, KLF4, LKB1, Snail, CD147, Bach1, PTEN, and HDM2; PMID 32793396
- STK11 (serine/threonine kinase 11): FBXO22 mediates polyubiquitination and inactivation of LKB1 to promote lung cancer cell growth; PMID 31217475
- TP53 (tumor protein p53): SCF(Fbxo22)-KDM4A targets methylated p53 for degradation and regulates senescence.; PMID 26868148
- TRIM48 (tripartite motif containing 48): In this study, we demonstrate that TRIM48 is targeted for ubiquitination-dependent degradation by S-phase kinase-associated protein 1 (Skp1)-Cullin1 (Cul1)-F-box protein (SCF) ubiquitin ligase complex, containing F-box protein 22 (FBXO22) as a substrate recognition subunit.Exogenous FBXO22 expression promoted K48-linked polyubiquitination and degradation of TRIM48.; PMID 41096745
